2-hydroxyestradiol 3-methyl ether (Homo sapiens): relations recorded in Recon X
The pairs below are inferred automatically from reactions and complexes. Any citations are for those, not for the pair itself.

2-hydroxyestradiol 3-methyl ether is produced from 2-hydroxy-17beta-estradiol [PMID 9380738, 11559542]; S-adenosyl-L-methionine [PMID 9380738, 11559542].
2-hydroxyestradiol 3-methyl ether is used to produce 2-hydroxy-17beta-estradiol [PMID 9380738, 11559542]; S-adenosyl-L-methionine [PMID 9380738, 11559542].
2-hydroxyestradiol 3-methyl ether reacts with S-adenosyl-L-homocysteine [PMID 9380738, 11559542].